Pathway figure: POP-PK/PD model
Paper: Population Pharmacokinetic and Pharmacodynamic Modelling and Simulation for Nedosiran Clinical Development and Dose Guidance in Pediatric Patients with Primary Hyperoxaluria Type 1. Steven Zhang, et al. Clin Pharmacokinet. 2025 Jul 2;64(9). PMC12414044, F1
Automatic matches of the figure's words to Homo sapiens gene names (unchecked): KIN, UOX, MAX, CKM

Caption: Schematic representation of the POP-PK/PD model. Ceff effect compartment concentration, CL/F apparent clearance, Eff the inhibitory effect of nedosiran on the zero-order production rate of Uox/Cr, FR1 fraction of the dose absorbed via the slow pathway, γ Hill coefficient, IC50 half maximal inhibitory concentration, Imax maximum inhibitory effect, ka1 absorption transit rate constant for the slow pathway, ka2 absorption transit rate constant for the fast pathway, ke0 first-order equilibrium rate constant of effect compartment, kin zero-order production rate of spot Uox/Cr, KM Michaelis-Menten constant, kout first-order elimination rate of spot Uox/Cr, λ equilibration half-life in the effect compartment, Q/F apparent inter-compartmental clearance, SC subcutaneous, Uox/Cr spot urine oxalate-to-creatinine ratio, Vc/F apparent volume of distribution for the central compartment, Vmax maximum metabolic rate, Vp/F apparent volume of distribution for the peripheral compartment
